A compound

[Properties]
- Formula: C10H17O10PR2(C5H8O6PR)n

[Reactions]
- N-Substituted aminoacyl-tRNA + H2O <=> N-Substituted amino acid + this compound (R04238, EC 3.1.1.29)
- Aminoacyl-tRNA + Phosphatidylglycerol <=> Aminoacyl-phosphatidylglycerol + this compound (R04684)
- Aminoacyl-tRNA + Peptidyl-tRNA <=> this compound + Peptidyl-aminoacyl-tRNA (R04685, EC 2.3.2.12)
- this compound + Orthophosphate <=> this compound + NDP (R07285, EC 2.7.7.56)

Name of this compound: tRNA
KEGG compound C00066
Also called: tRNA(n); tRNA(n+1); transfer RNA

[Comment]
- Generic compound in reaction hierarchy

[Cross-references]
- PubChem: 3366
- ChEBI: 17843
